# polyamine oxidase
KEGG ortholog K13366
Symbol: MPAO, PAO1
EC: 1.5.3.14, 1.5.3.16, 1.5.3.-

[Reactions catalysed]
- Spermidine + Oxygen + H2O <=> 1,3-Diaminopropane + 4-Aminobutyraldehyde + Hydrogen peroxide (R01914)
- Spermine + Oxygen + H2O <=> Spermidine + 3-Aminopropanal + Hydrogen peroxide (R09076)

[Pathways]
- Arginine and proline metabolism (map00330)
- beta-Alanine metabolism (map00410)
- Metabolic pathways (map01100)

[Functional classification]
- Enzymes > 1. Oxidoreductases > 1.5  Acting on the CH-NH group of donors > 1.5.3  With oxygen as acceptor > 1.5.3.14  polyamine oxidase (propane-1,3-diamine-forming)
- Enzymes > 1. Oxidoreductases > 1.5  Acting on the CH-NH group of donors > 1.5.3  With oxygen as acceptor > 1.5.3.16  spermine oxidase

[Genes in model organisms]
- Arabidopsis thaliana (thale cress): PAO1
- Oryza sativa japonica (Japanese rice): 4331922, OsPAO6, 4346882

[Cross-references]
- GO: 0046592

[References]
- Tavladoraki P et al. Maize polyamine oxidase: primary structure from protein and cDNA sequencing. FEBS Lett 426:62-6 (1998) PMID:9598979 [1.5.3.14]
- Tavladoraki P et al. Heterologous expression and biochemical characterization of a polyamine oxidase from Arabidopsis involved in polyamine back conversion. Plant Physiol 141:1519-32 (2006) PMID:16778015 [1.5.3.16]
